GMP biosynthesis in Cellvibrio japonicus (strain Ueda107) (Pseudomonas fluorescens subsp. cellulosa)

Class: Purine metabolism

Sub-pathway: GMP from XMP (L-Gln route)
Step 1 of 1: GMP synthase [glutamine-hydrolyzing], gene guaA (CJA_2103), UniProt B3PIG3, EC 6.3.5.2
  XMP + L-glutamine + ATP + H2O = GMP + L-glutamate + AMP + diphosphate + 2 H(+) [RHEA:11680]
  Function: Catalyzes the synthesis of GMP from XMP.
  Evidence for the pathway: by sequence model
